Ortholog: G protein-coupled receptor 157
KEGG ortholog K08467
Symbol: GPR157

[Functional classification]
KEGG Orthology (KO) > Brite Hierarchies > Protein families: signaling and cellular processes > G protein-coupled receptors
G protein-coupled receptors > Others > Others > Orphan GPCRs

[Genes in model organisms]
Homo sapiens (human): GPR157
Mus musculus (house mouse): Gpr157
Rattus norvegicus (rat): Gpr157
Danio rerio (zebrafish): gpr157

[References]
Takeo Y et al. The G protein-coupled receptor GPR157 regulates neuronal differentiation of radial glial progenitors through the Gq-IP3 pathway. Sci Rep 6:25180 (2016) doi:10.1038/srep25180
